# N-methylhexanamide amidohydrolase
KEGG reaction R03620

## Equation
N-Methylhexanamide + H2O <=> Hexanoic acid + Methylamine

## Compounds
H2O (C00001, H2O)
Methylamine (C00218, CH5N)
Hexanoic acid (C01585, C6H12O2)
N-Methylhexanamide (C02722, C7H15NO)

## Substrate-product pairs
Hexanoic acid / N-Methylhexanamide (RC00090)
Methylamine / N-Methylhexanamide (RC00555)

## Enzymes
alkylamidase (EC 3.5.1.39)

## Cross-references
RHEA: 20084
